L-methionine biosynthesis via de novo pathway in Salmonella paratyphi B (strain ATCC BAA-1250 / SPB7)

Class: Amino-acid biosynthesis

Sub-pathway: L-methionine from L-homocysteine (MetE route)
Step 1 of 1: 5-methyltetrahydropteroyltriglutamate--homocysteine methyltransferase, gene metE (SPAB_04918), UniProt A9MY90, EC 2.1.1.14
  5-methyltetrahydropteroyltri-L-glutamate + L-homocysteine = tetrahydropteroyltri-L-glutamate + L-methionine [RHEA:21196]
  Cofactors: Zn(2+)
  Function: Catalyzes the transfer of a methyl group from 5-methyltetrahydrofolate to homocysteine resulting in methionine formation.
  Evidence for the pathway: by sequence model

Sub-pathway: O-succinyl-L-homoserine from L-homoserine
Step 1 of 1: Homoserine O-succinyltransferase, gene metAS (SPAB_05175), UniProt A9N0M3, EC 2.3.1.46
  L-homoserine + succinyl-CoA = O-succinyl-L-homoserine + CoA [RHEA:22008]
  Location: Cytoplasm
  Function: Transfers a succinyl group from succinyl-CoA to L-homoserine, forming succinyl-L-homoserine.
  Evidence for the pathway: by sequence model
